Possible Homo sapiens genes, matched automatically to the figure's text: CDK4, CDK2, BTG1, CNOT7, BTG2, PRMT1, HOXB9, PTEN, CBL, GRB2, PREX2, PDK1, CRAT, ILK, CDC42, BAD

Caption: Candidate miRNAs target genes involved in cell growth, survival, migration, and cell cycle progression. The predicted target genes of miR-16, miR-93, miR-106b, and miR-124 were identified using Ingenuity® Systems (http://www.ingenuity.com). PTEN Signaling and Cell Cycle Regulation by BTG Family Proteins emerged as the top ranked canonical pathway regulated during satellite cell activation. The pathways and relative expression changes occurring during satellite cell activation are depicted. Note that the miRNAs have opposite expression profiles of their respective target mRNAs. Red indicates mRNAs downregulated and green indicates mRNAs upregulated with the intensity of red or green indicating increasing or decreasing fold change, respectively. The data compare mRNAs unique to wild type satellite cells isolated 12 h post-injury to satellite cells isolated from uninjured skeletal muscle.
Paper: A role for RNA post-transcriptional regulation in satellite cell activation. Nicholas H Farina, et al. Skelet Muscle. 2012;2:21-21. PMC3563611, Figure 8
Pathway figure: Candidate miRNAs target genes involved in cell growth, survival, migration, and cell cycle progression
